Non-specific lipid-transfer protein (SCP2, UniProt P22307)

Organism: Homo sapiens
EC: 2.3.1.176

Reactions catalysed
Chenodeoxycholoyl-CoA + Coenzyme A => Chenodeoxycholoyl-CoA + Propionyl-CoA
3a,7a,12a-Trihydroxy-5b-24-oxocholestanoyl-CoA + Coenzyme A => Choloyl-CoA + Propionyl-CoA

Reactions it takes part in
 => Hydroxymethylglutaryl-CoA synthase, mitochondrial + NADP-dependent malic enzyme + Cholesterol 7-alpha-monooxygenase + 7-alpha-hydroxycholest-4-en-3-one 12-alpha-hydroxylase + Sterol 26-hydroxylase, mitochondrial + Lipoprotein lipase + Long-chain-fatty-acid--CoA ligase 1 + Peroxisomal bifunctional enzyme + Cytochrome P450 4A11 + Non-specific lipid-transfer protein + Peroxisomal acyl-coenzyme A oxidase 2 + Carnitine O-palmitoyltransferase 2, mitochondrial + Long-chain specific acyl-CoA dehydrogenase, mitochondrial + Medium-chain specific acyl-CoA dehydrogenase, mitochondrial

Function
Mediates in vitro the transfer of all common phospholipids, cholesterol and gangliosides between membranes. May play a role in regulating steroidogenesis.